Trimetaphosphoric acid
KEGG compound C02466
Also called: Trimetaphosphate; cyclo-Triphosphoric acid

Properties
Formula: H3P3O9
Exact mass: 239.899
Mol weight: 239.9397

Reactions
Trimetaphosphoric acid + H2O <=> Triphosphate (R02504, EC 3.6.1.2)

Cross-references
CAS: 13566-25-1
PubChem: 5482
ChEBI: 16517
3DMET: B00445
NIKKAJI: J952.309J
